Reaction: NADH + 3-Oxomyrist-5-Enoyl Coenzyme A = (3S)-hydroxy-(5Z-tetradecenoyl)-CoA + 3 H(+) + NAD(+)
Mass and charge balanced.
Compounds:
- NADH (MNXM10; chebi:57945), C21H27N7O14P2, charge -2, SMILES NC(=O)C1=CN([C@@H]2O[C@H](COP(=O)([O-])OP(=O)([O-])OC[C@H]3O[C@@H](N4C=NC5=C4N=CN=C5N)[C@H](O)[C@@H]3O)[C@@H](O)[C@H]2O)C=CC1
- 3-Oxomyrist-5-Enoyl Coenzyme A (MNXM744551; biggM:M00885), C35H58N7O18P3S, charge 0, SMILES CCCCCCCC/C=C/CC(=O)CC(=O)SCCNC(=O)CCNC(=O)[C@H](O)C(C)(C)COP(=O)(O)OP(=O)(O)OC[C@H]1O[C@@H](N2C=NC3=C2N=CN=C3N)[C@H](O)[C@@H]1OP(=O)(O)O
- (3S)-hydroxy-(5Z-tetradecenoyl)-CoA (MNXM1101919; chebi:87705), C35H56N7O18P3S, charge -4, SMILES CCCCCCCC/C=C\C[C@H](O)CC(=O)SCCNC(=O)CCNC(=O)[C@H](O)C(C)(C)COP(=O)([O-])OP(=O)([O-])OC[C@H]1O[C@@H](N2C=NC3=C2N=CN=C3N)[C@H](O)[C@@H]1OP(=O)([O-])[O-]
- H(+) (MNXM1; mnx:PROTON), H, charge 1, SMILES [H+]
- NAD(+) (MNXM8; chebi:57540), C21H26N7O14P2, charge -1, SMILES NC(=O)C1=CC=C[N+]([C@@H]2O[C@H](COP(=O)([O-])OP(=O)([O-])OC[C@H]3O[C@@H](N4C=NC5=C4N=CN=C5N)[C@H](O)[C@@H]3O)[C@@H](O)[C@H]2O)=C1

The same reaction in each source database:
- BiGG: H+ + Nicotinamide adenine dinucleotide - reduced + 3-Oxomyrist-5-Enoyl Coenzyme A = Nicotinamide adenine dinucleotide + Cis-(3S)-Hydroxytetradec-5-Enoyl Coenzyme A

Names: 3-Hydroxyacyl Coenzyme A Dehydrogenase

Source identifiers: BiGG HMR_3236, BiGG HMR_3352
MetaNetX MNXR158663
